Reaction: CTP + beta-D-fructose = CDP + keto-D-fructose 6-phosphate
Not balanced or not checked.
Compounds:
- CTP (MNXM1103718; chebi:37563), C9H12N3O14P3, charge -4, SMILES NC1=NC(=O)N([C@@H]2O[C@H](COP(=O)([O-])OP(=O)([O-])OP(=O)([O-])[O-])[C@@H](O)[C@H]2O)C=C1
- beta-D-fructose (MNXM1364098; chebi:28645), C6H12O6, charge 0, SMILES OC[C@H]1O[C@](O)(CO)[C@@H](O)[C@@H]1O
- CDP (named as in the source reaction)
- keto-D-fructose 6-phosphate (MNXM89629; chebi:57579), C6H11O9P, charge -2, SMILES O=C(CO)[C@@H](O)[C@H](O)[C@H](O)COP(=O)([O-])[O-]

The same reaction in each source database:
- SABIO-RK: CTP + Fructose = CDP + Fructose 6-phosphate

Names: fructokinase
EC numbers: 2.7.1.4 (fructokinase)
Source identifiers: SABIO-RK 10873
MetaNetX MNXR130116
